L-xylono-1,4-lactone + O2 = dehydro-L-arabinono-1,4-lactone + H2O2 + H(+)
Rhea reaction RHEA:68360

Left side:
- L-xylono-1,4-lactone: CHEBI:18118; formula C5H8O5, charge 0; SMILES O=C1O[C@@H](CO)[C@@H](O)[C@@H]1O
- O2 [dioxygen]: CHEBI:15379; formula O2, charge 0; SMILES O=O
Right side:
- dehydro-L-arabinono-1,4-lactone [dehydro-L-arabinono-1,4-lactone(1−)]: CHEBI:177361; formula C5H5O5, charge -1; SMILES O=C1O[C@@H](CO)C([O-])=C1O
- H2O2 [hydrogen peroxide]: CHEBI:16240; formula H2O2, charge 0; SMILES OO
- H(+) [hydron]: CHEBI:15378; formula H, charge 1; SMILES [H+]
Reaction SMILES (left to right): O=C1O[C@@H](CO)[C@@H](O)[C@@H]1O.O=O>>O=C1O[C@@H](CO)C([O-])=C1O.[H]OO[H].[H+]
Status: approved, chemically balanced.

Enzymes curated in Swiss-Prot (1 proteins, 1 organisms):
- Candida albicans (strain SC5314 / ATCC MYA-2876) (Yeast): ALO1, D-arabinono-1,4-lactone oxidase (O93852; physiological direction left-to-right; experimental; PMID:7957197)

Literature: PMID:7957197
